MNXR145035: Glutaryl-CoA:dihydrolipoamide S-succinyltransferase

Reaction: glutaryl-CoA (MNXM1104451) + (R)-dihydrolipoamide (MNXM1277) = CoA (MNXM727276) + S-Glutaryldihydrolipoamide-E (MNXM740466)
Not balanced or not checked.
EC numbers: 2.3.1.61 (dihydrolipoyllysine-residue succinyltransferase)

The same reaction in each source database:
- ModelSEED rxn11960 (Glutaryl-CoA:dihydrolipoamide S-succinyltransferase; 2-oxoacid dehydrogenase family protein; R02571): Glutaryl-CoA + Dihydrolipoamide = CoA + H+ + S-Glutaryldihydrolipoamide-E
- ModelSEED rxn31236 (2-oxoacid dehydrogenase family protein; Glutaryl-CoA:dihydrolipoamide S-succinyltransferase; R_R02571_c): Glutaryl-CoA + Dihydrolipoamide = CoA + H+ + S-Glutaryldihydrolipoamide-E
